Organism: Streptomyces peucetius

Member: Aklanonic acid methyltransferase DnrC, gene dnrC, UniProt Q54818, EC 2.1.1.288
  aklanonate + S-adenosyl-L-methionine = methyl aklanonate + S-adenosyl-L-homocysteine [RHEA:37875] PMID:7601857
  Function: Involved in the biosynthesis of aklavinone which is an important precursor common to the formation of the clinically significant anthracyclines such as carminomycin, daunorubicin (daunomycin), rhodomycin, aclacinomycin T (aklavin) and aclacinomycin A (aclarubicin). These compounds are aromatic polyketide antibiotics that exhibit high cytotoxicity and are widely applied in the chemotherapy of a variety of cancers. Catalyzes the methyl esterification of aklanonic acid to yield aklanonic acid methyl ester.
Member: Aklanonic acid methyl ester cyclase DnrD, gene dnrD, UniProt Q54808, EC 5.5.1.23
  methyl aklanonate = aklaviketone [RHEA:37879] PMID:10200167, PMID:7601857
  Function: Involved in the biosynthesis of aklavinone which is an important precursor common to the formation of the clinically significant anthracyclines such as carminomycin, daunorubicin (daunomycin), rhodomycin, aclacinomycin T (aklavin) and aclacinomycin A (aclarubicin). These compounds are aromatic polyketide antibiotics that exhibit high cytotoxicity and are widely applied in the chemotherapy of a variety of cancers. Catalyzes the cyclization of aklanonic acid methyl ester to yield aklaviketone presumably via an intramolecular aldol condensation mechanism, although water is not eliminated.
Member: Aklavinone 12-hydroxylase DnrF, gene dnrF, UniProt P32009, EC 1.14.13.180
  aklavinone + NADPH + O2 + H(+) = epsilon-rhodomycinone + NADP(+) + H2O [RHEA:37835] PMID:7773378
  Cofactors: FAD
Member: Carminomycin 4-O-methyltransferase DnrK, gene dnrK, UniProt Q06528, EC 2.1.1.292
  carminomycin + S-adenosyl-L-methionine = daunorubicin + S-adenosyl-L-homocysteine + H(+) [RHEA:38311] PMID:15273252
  Function: Involved in the biosynthesis of the anthracyclines carminomycin and daunorubicin (daunomycin) which are aromatic polyketide antibiotics that exhibit high cytotoxicity and are widely applied in the chemotherapy of a variety of cancers. In vivo, catalyzes the transfer of a methyl group from S-adenosyl-L-methionine to the 4-O-position of carminomycin to form daunorubicin. In vitro, it also methylates the anthracyclines rhodomycin D (10-carbomethoxy-13-deoxycarminomycin) and 13-deoxy-carminomycin at the 4-hydroxyl position. It is quite specific with respect to the length of the carbohydrate chain at the C7 position, but it can accept substrates with bulky substituent at C10 position.
Member: Rhodomycin D methylesterase DnrP, gene dnrP, UniProt Q54809, EC 3.1.1.-
  rhodomycin D + H2O = 10-carboxy-13-deoxycarminomycin + methanol + H(+) [RHEA:40247]
  4-O-methylrhodomycin D + H2O = 10-carboxy-13-deoxydaunorubicin + methanol + H(+) [RHEA:40251]
  Function: Involved in the biosynthesis of the anthracyclines carminomycin and daunorubicin (daunomycin) which are aromatic polyketide antibiotics that exhibit high cytotoxicity and are widely applied in the chemotherapy of a variety of cancers. Catalyzes the removal of methyl group from the carbomethoxy group of rhodomycin D (10-carbomethoxy-13-deoxycarminomycin) and 4-O-methylrhodomycin D to yield 10-carboxy-13-deoxycarminomycin and 10-carboxy-13-deoxydaunorubicin, respectively. Could be also involved in the decarboxylation of 10-carboxy-13-deoxycarminomycin and 10-carboxy-13-deoxydaunorubicin to yield 13-deoxycarminomycin and 13-deoxydaunorubicin, respectively. It seems that DnrK may influence the ability of DnrP to carry out the decarboxylation (Probable).
Member: TDP-daunosamine transferase DnrS, gene dnrS, UniProt Q54824, EC 2.4.1.-
  dTDP-beta-L-daunosamine + epsilon-rhodomycinone = rhodomycin D + dTDP + H(+) [RHEA:45760]
Member: Anthracycline biosynthesis protein DnrV, gene dnrV, UniProt Q9ZAU2
  Function: Involved in the biosynthesis of the anthracyclines carminomycin and daunorubicin (daunomycin) which are aromatic polyketide antibiotics that exhibit high cytotoxicity and are widely applied in the chemotherapy of a variety of cancers. In vivo, it acts jointly with DoxA in the conversion of 13-deoxycarminomycin and 13-deoxydaunorubicin to yield carminomycin and daunorubicin, respectively. In vitro, it also acts jointly with DoxA in the C-14 hydroxylation of daunorubicin to form doxorubicin, although this strain is not a doxorubicin producer.
Member: Cytochrome P-450 monooxygenase DoxA, gene doxA, UniProt Q9ZAU3, EC 1.14.13.181
  13-deoxydaunorubicin + NADPH + O2 + H(+) = 13-dihydrodaunorubicin + NADP(+) + H2O [RHEA:37851] PMID:9864344
  13-dihydrodaunorubicin + NADPH + O2 + H(+) = daunorubicin + NADP(+) + 2 H2O [RHEA:37847] PMID:9864344
  13-deoxycarminomycin + NADPH + O2 + H(+) = 13-dihydrocarminomycin + NADP(+) + H2O [RHEA:56360] PMID:9864344
  13-dihydrocarminomycin + NADPH + O2 + H(+) = carminomycin + NADP(+) + 2 H2O [RHEA:56364] PMID:9864344
  Cofactors: heme
  Location: Cytoplasm
Member: Anthracycline acyl carrier protein DpsG, gene dpsG, UniProt Q9ZAU0
  Function: Involved in the biosynthesis of aklanonate which is an important precursor common to the formation of the clinically significant anthracyclines such as carminomycin, daunorubicin (daunomycin), rhodomycin, aclacinomycin T (aklavin) and aclacinomycin A (aclarubicin). These compounds are aromatic polyketide antibiotics that exhibit high cytotoxicity and are widely applied in the chemotherapy of a variety of cancers.

Pathway: daunorubicin biosynthesis (antibiotic biosynthesis) in Streptomyces peucetius.
